# sedoheptulose-1,7-bisphosphate aldolase (3-hydroxy-3-methylglutaryl-CoA transporter, ?, UniProt Z0Z000)

Organism: not recorded

## Function
3-hydroxy-3-methylglutaryl-CoA transporter is a predicted transporter localized to the mitochondria inner membrane that is theorized to import 3-hydroxy-3-methylglutaryl-CoA into the mitochondrial matrix from the cytosol.

## Reactions catalysed
Dihydroxyacetone phosphate + D-Erythrose 4-phosphate <=> Sedoheptulose 1,7-bisphosphate